GABA-B receptor agonist
KEGG drug group DG01565

Class
Neuropsychiatric agent

Members
D00058  gamma-Aminobutyric acid (JAN)  <JP>
D00241  Baclofen (JP18/USP/INN)  <JP/US>
Arbaclofen
D09791  Arbaclofen (USAN)
D08861  Arbaclofen placarbil (USAN/INN)
